HM13: pathway-derived functional interactions
Reactome functional interaction network. Organism: Homo sapiens.

- HM13 acts on [catalysis] HMOX1.
- HM13 is acted on by [expression control] CTCF.